Seasonal regulation of flowering in winter-annual Arabidopsis
The Timing of Flowering. Richard M. Amasino, et al. Plant Physiol. 2010 Oct;154(2):516-520. PMC2948982, F1

Seasonal regulation of flowering in winter-annual Arabidopsis. The flowering pathways that are active in each season are indicated by green or red boxes; green is promotive and red is repressive. Beige indicates inactive. In the summer/fall establishment phase, FLC prevents flowering by repressing floral integrators that would otherwise be induced by CO in response to long days (left). During the short days of winter, the photoperiod pathway is not active and vernalization leads to the induction of VIN3 and epigenetic repression of FLC (center). By the spring season, FLC repression is complete and is maintained by PRC2 and LHP1 (and VRN1; not pictured); in the lengthening days of spring, CO activates floral integrators free of competition from FLC and flowering is initiated (right).

Text mining of the figure suggests these Homo sapiens genes: CCR1
